Organism: Homo sapiens
Source: DisGeNet, disease

Members (34):
- AFG3L2, ANO10, ATXN1, ATXN1L, ATXN2, ATXN7, CACNA1A, CACNA1G, CCDC88C, CIC, CWF19L1, ELOVL5, FOXC1, GFI1, GRID2, GRM1, MME, NOP56, PPP2R2B, PRKCG, RBM17, RUBCN, SCYL1, SNX14, SPTBN2, STUB1, SYT14, TDP2, TGM6, TRPC3, TTBK2, UBA5, VWA3B, WWOX

Category: Spinocerebellar Ataxia Type 7